Glycolysis in Campylobacter jejuni subsp. jejuni serotype O:2 (strain ATCC 700819 / NCTC 11168)

Class: Carbohydrate degradation

Sub-pathway: D-glyceraldehyde 3-phosphate and glycerone phosphate from D-glucose
Step 2 of 4: Glucose-6-phosphate isomerase, gene pgi (Cj1535c), UniProt Q9PMD4, EC 5.3.1.9
  alpha-D-glucose 6-phosphate = beta-D-fructose 6-phosphate [RHEA:11816]
  Location: Cytoplasm
  Evidence for the pathway: by sequence model
Step 4 of 4: Fructose-bisphosphate aldolase, gene fba (Cj0597), UniProt Q0PAS0, EC 4.1.2.13
  beta-D-fructose 1,6-bisphosphate = D-glyceraldehyde 3-phosphate + dihydroxyacetone phosphate [RHEA:14729]
  Cofactors: Zn(2+)

Sub-pathway: D-glyceraldehyde 3-phosphate from glycerone phosphate
Step 1 of 1: Triosephosphate isomerase, gene tpiA (Cj1401c), UniProt Q9PMQ6, EC 5.3.1.1
  D-glyceraldehyde 3-phosphate = dihydroxyacetone phosphate [RHEA:18585]
  Location: Cytoplasm
  Evidence for the pathway: by sequence model

Sub-pathway: pyruvate from D-glyceraldehyde 3-phosphate
Step 2 of 5: Phosphoglycerate kinase, gene pgk (Cj1402c), UniProt Q9PMQ5, EC 2.7.2.3
  (2R)-3-phosphoglycerate + ATP = (2R)-3-phospho-glyceroyl phosphate + ADP [RHEA:14801]
  Location: Cytoplasm
  Evidence for the pathway: by sequence model
Step 3 of 5: 2,3-bisphosphoglycerate-independent phosphoglycerate mutase, gene gpmI (Cj0434), UniProt Q9PI71, EC 5.4.2.12
  (2R)-2-phosphoglycerate = (2R)-3-phosphoglycerate [RHEA:15901]
  Cofactors: Mn(2+)
  Function: Catalyzes the interconversion of 2-phosphoglycerate and 3-phosphoglycerate.
  Evidence for the pathway: by sequence model
Step 4 of 5: Enolase, gene eno (Cj1672c), UniProt P42448, EC 4.2.1.11
  (2R)-2-phosphoglycerate = phosphoenolpyruvate + H2O [RHEA:10164]
  Cofactors: Mg(2+)
  Location: Cytoplasm. Secreted. Cell surface
  Function: Catalyzes the reversible conversion of 2-phosphoglycerate (2-PG) into phosphoenolpyruvate (PEP). It is essential for the degradation of carbohydrates via glycolysis.
  Evidence for the pathway: by sequence model
